Ectonucleotide pyrophosphatase/phosphodiesterase family member 2 (gene ENPP2, UniProt A1A4K5, BMDBP00177)

Organism: Bos taurus
Type: enzyme
EC: 3.1.4.39, 3.1.4.4
General function: Involved in alkylglycerophosphoethanolamine phosphodies
Specific function: Hydrolyzes lysophospholipids to produce the signaling molecule lysophosphatidic acid (LPA) in extracellular fluids. Major substrate is lysophosphatidylcholine (PubMed:12119361). Also can act on sphingosylphosphorylcholine producing sphingosine-1-phosphate, a modulator of cell motility. Can hydrolyze, in vitro, bis-pNPP, to some extent pNP-TMP, and barely ATP. Involved in several motility-related processes such as angiogenesis and neurite outgrowth. Acts as an angiogenic factor by stimulating migration of smooth muscle cells and microtubule formation. Stimulates migration of melanoma cells, probably via a pertussis toxin-sensitive G protein. May have a role in induction of parturition. Possible involvement in cell proliferation and adipose tissue development. Tumor cell motility-stimulating factor (By similarity).

Associated metabolites:
Ethanolamine; Cobalt; Manganese; Phosphate; Nickel; LPA(0:0/16:0); LPA(0:0/18:0); LPA(0:0/18:1(9Z)); LPA(0:0/18:2(9Z,12Z)); LPA(16:0/0:0); LPA(18:0/0:0); LPA(18:1(9Z)/0:0); LPA(18:2(9Z,12Z)/0:0)